pwp2h (ZFIN:ZDB-GENE-021031-3)
Organism: Danio rerio
Type: Gene Ontology causal activity model

Annotated activities:
- pwp2h acts causally upstream of or within ribosomal small subunit assembly [PMID 23408911]
- pwp2h acts causally upstream of or within digestive system development [PMID 23408911]
- pwp2h acts causally upstream of or within ribosome biogenesis [PMID 23408911]